# Nogapendekin alfa inbakicept
KEGG drug D12888
Also called: Nogapendekin alfa inbakicept-pmln; Anktiva (TN)

## Properties
- Component: Nogapendekin alfa, Inbakicept

## Efficacy
- Antineoplastic, IL-15 receptor agonist

## Diseases
- Bladder cancer

## Targets
- IL15RA (CD215)

## Pathways of the targets
- Cytokine-cytokine receptor interaction (hsa04060)
- JAK-STAT signaling pathway (hsa04630)
- Intestinal immune network for IgA production (hsa04672)
- Pathways in cancer (hsa05200)

## Products
- ANKTIVA (Altor BioScience)

## Classification
- Anatomical Therapeutic Chemical (ATC) classification > L ANTINEOPLASTIC AND IMMUNOMODULATING AGENTS > L03 IMMUNOSTIMULANTS > L03A IMMUNOSTIMULANTS > L03AC Interleukins > L03AC03 Nogapendekin alfa and inbakicept
- USP drug classification > Antineoplastics > Antineoplastics, Other > Antineoplastics, Miscellaneous > Nogapendekin Alfa Inbakicept
- Target-based classification of drugs > Signaling molecules and receptors > Cytokine receptors > Interleukin receptors > IL15RA (CD215)
- New drug approvals in the USA [br08319.html] > New molecular entities and new therapeutic biological products
- New drug approvals in Europe [br08329.html] > European public assessment reports (EPAR) authorised medicine
- New drug approvals in the USA, Europe and Japan [br08328.html] > Approval dates by FDA, EMA and PMDA

## Comment
- Complex of Nogapendekin alfa and inbakicept
- ATC code: L03AC03
- Product: D12888<US>

## Cross-references
- PubChem: 497621301
- » Japanese version   » Back
